Curated chemical-gene interactions, Comparative Toxicogenomics Database
Organism: Canis lupus familiaris

Effects on cell and tissue processes:
- the compound results in increased cell death, in Madin Darby Canine Kidney Cells (PMID 28126643)

Compound: zinc chloride (MeSH C016837)
